A KEGG ortholog group

Functional classification:
- KEGG Orthology (KO) > Brite Hierarchies > Protein families: signaling and cellular processes > GTP-binding proteins
- GTP-binding proteins > Small (monomeric) G-proteins > Rab Family > Rab19/30/43 [OT]

Name of this ortholog: Ras-related protein Rab-19
KEGG ortholog K17047
Symbol: RAB19

Genes in model organisms:
- Homo sapiens (human): RAB19
- Mus musculus (house mouse): Rab19
- Rattus norvegicus (rat): Rab19
- Danio rerio (zebrafish): 137491492, rab19

References:
- Lutcke A et al. Isolation of a murine cDNA clone encoding Rab19, a novel tissue-specific small GTPase. Gene 155:257-60 (1995) PMID:7721101
